# MetR regulon

Organism: Reinekea sp. MED297
Source: RegPrecise 3
Regulator type: Transcription factor
Regulation mode: repressor (activator)
Size: 2 genes in 2 operons
Method: comparative genomics reconstruction; positions are relative to the first gene's start codon

Regulated operons:
Operon metR
  Sites: ATGGTATTAATTCAT at -84 (score 4.6); ATGAGTAAAATTCAT at -63 (score 5)
  metR (MED297_11750): Homocysteine-responsive transcriptional regulator of methionine metabolism, LysR family
Operon metE
  Sites: ATGAATTTTACTCAT at -102 (score 5); ATGAATTAATACCAT at -81 (score 4.6)
  metE (MED297_11745): 5-methyltetrahydropteroyltriglutamate--homocysteine methyltransferase (EC 2.1.1.14)

Biological process: Methionine biosynthesis
Effector: Homocysteine
Regulator family: LysR
Regulator locus tag: MED297_11750
Regulog: MetR - Oceanospirillales/Alteromonadales
